MNXR145030: Glycogen exchange

Reaction: Glycogen (MNXM738130) [side 1] = Glycogen (MNXM738130) [side 2]
Mass and charge balanced. Transport between compartments.
Compounds:
- Glycogen (MNXM738130; biggM:glycogen), C24H42O21, charge 0, SMILES OCC1OC(OC2C(CO)OC(OC3C(CO)OC(OC4C(CO)OC(O)C(O)C4O)C(O)C3O)C(O)C2O)C(O)C(O)C1O

The same reaction in each source database:
- BiGG EX_glycogen_e (Glycogen exchange): Glycogen C6H10O5 [model boundary] = Glycogen C6H10O5 [extracellular]
- BiGG GLCNtv (Glycogen vacuolar transport via autophagy): Glycogen C6H10O5 [vacuole] = Glycogen C6H10O5 [cytosol]
- BiGG GLYCOGENt (Glycogen transport in): Glycogen C6H10O5 [cytosol] = Glycogen C6H10O5 [extracellular]
- BiGG SK_glycogen_c (Modeling: sink reaction (glycogen c)): Glycogen C6H10O5 [model boundary] = Glycogen C6H10O5 [cytosol]
